CPD-1790 (cpd28758) in ModelSEED biochemistry

Formed in:
- MALTOOLIGOSYLTREHALOSE <=> TRHL + CPD-1790 (rxn27554, EC 3.2.1.141)
- Phosphate + Maltotetraose <=> Glucose-1-phosphate + CPD-1790 (rxn27981, EC 2.4.1.1)
- 6-alpha-D--1-4-alpha-D-Glucano--Glucan <=> CPD-1790 (rxn28284, EC 3.2.1.68)